Receptor: SLC27A5
Organism: Homo sapiens
Protein name: Long-chain fatty acid transport protein 5

Ligands in cell-cell communication lists:
Arachidonic acid: listed by MEBOCOST; metabolite transporter
Dihomo-gamma-linolenic acid: listed by MEBOCOST; metabolite transporter
Linoleic acid: listed by MEBOCOST; metabolite transporter
Oleic acid: listed by MEBOCOST; metabolite transporter
Palmitic acid: listed by MEBOCOST; metabolite transporter
Stearic acid: listed by MEBOCOST; metabolite transporter
alpha-Linolenic acid: listed by MEBOCOST; metabolite transporter
gamma-Linolenic acid: listed by MEBOCOST; metabolite transporter